EC 2.2.1.6: acetolactate synthase (BRENDA) (part 8 of 20)
Reaction: 2 pyruvate = 2-acetolactate + CO2

Inhibitors (-) (continued):
- L-isoleucine; Corynebacterium glutamicum, Mycobacterium tuberculosis, Bacillus licheniformis, Descurainia sophia [Blombach 2009, Choi 2010, Huo 2018, Yang 2018]
- L-isoleucine (weakly); Haloferax volcanii [Vyazmensky 2000]
- L-leucine; Corynebacterium glutamicum, Mycobacterium tuberculosis, Bacillus licheniformis, Descurainia sophia [Blombach 2009, Choi 2010, Huo 2018, Yang 2018]
- L-Thr (5 mM, 6.6% inhibition); Euglena gracilis [Oda 1982]
- L-valine; Corynebacterium glutamicum, Pseudomonas sp., Mycobacterium tuberculosis, Bacillus licheniformis, Descurainia sophia [Blombach 2009, Lang 2011, Choi 2010, Huo 2018, Yang 2018]
- L-valine (50% inhibition at 20 mM, crude enzyme preparation); Zea mays [Huppatz 1985b]
- L-valine (inhibits to a maximal activity of approximately 50% at concentrations higher than 0.5 mM); Haloferax volcanii [Vyazmensky 2000]
- L-valine (not inhibitory for catalytic subunit alone, inhibitory for catalytic subunit plus small subunit); Saccharomyces cerevisiae [Pang 1999]
- Leu; Methanococcus maripaludis, Pseudomonas aeruginosa, Brassica napus, Triticum aestivum, Hordeum vulgare [Xing 1987, Arfin 1973a, Bekkaoui 1993, Southan 1996, Chong 1997]
- Leu (1 mM, 50% inhibition); Serratia marcescens [Yang 1993]
- Leu (5 mM, 23% inhibition); Euglena gracilis [Oda 1982]
- Leu (cooperative effect with Val); Zea mays [Huppatz 1985a]
- Leu (enzyme form AHS I is inhibited. Enzyme form AHS II is not inhibited); Zea mays [Singh 1988a]
- Leu (inhibition of isoenzyme I, no inhibition of isoenzyme II); Salmonella enterica subsp. enterica serovar Typhimurium [DeFelice 1982]
- Leu (inhibition of the enzyme from Arabidopsis thaliana, no inhibition of the enzyme expressed in E. coli); Arabidopsis thaliana [Singh 1992]
- Leu (insensitive to); Arabidopsis thaliana [Chang 1997a]
- Leu (isoenzyme AHS I is sensitive to feed-back inhibition, isoenzyme AHS II is insensitive); Escherichia coli [Blatt 1972]
- Leu (mixed noncompetitive inhibition of isoenzyme, pH-independent inhibition of isoenzyme III); Escherichia coli [Gollop 1983]
- Leu (no inhibition); Methanococcus aeolicus, Methanococcus voltae, Bacillus sp. (in: Bacteria), Thermus aquaticus, Serratia marcescens [Xing 1987, Chin 1973, Joo 1998]
- Leu (no inhibition of isoenzyme I and III); Escherichia coli [DeFelice 1982]
- leucine (1 mM, about 50% residual activity in both sulfonylurea-susceptible and sulfonylurea-resistant biotype); Schoenoplectiella juncoides [Tanaka 2003]
- leucine (feedback inhibition); Arabidopsis thaliana, Brassica napus, Escherichia coli, Gossypium hirsutum, Helianthus annuus, Nicotiana tabacum, Nitrosomonas europaea, Saccharomyces cerevisiae, Salmonella enterica subsp. enterica serovar Typhimurium, Thermotoga maritima, Mycobacterium tuberculosis, Pseudomonas aeruginosa [Duggleby 2008, Gokhale 2015]
- leucine (feedback inhibition of wild-type enzyme about 50% at 10 mM, M8 and M13 mutants are resistant); Corynebacterium glutamicum [Elisakova 2005]
- leucine (feedback inhibition; feedback inhibition; feedback inhibition); Escherichia coli [Gokhale 2015]
- Londax; Mycobacterium tuberculosis [Choi 2010]
- Londax (a sulfonylurea herbicide); Bacillus anthracis [Choi 2007b]
- Londax (a sulfonylurea herbicide, no inhibition of mutant R372S/F373P/D374V/D375E/R376Y); Nicotiana tabacum [Le 2005b]
- Londax (a sulfonylurea herbicide, wild-type enzyme IC50: 0.013 mM); Nicotiana tabacum [Le 2005c]
- mazapic (residues A96, P171, A179, W548, and S627 participate in binding, their mutation commonly confers resistance); Oryza sativa Japonica Group [Buffon 2020]
- mesosulfuron; Arabidopsis thaliana, Poa annua [Brosnan 2016]
- methyl 2-([(4-methylpyrimidin-2-yl)carbamoyl]sulfamoyl)benzoate; Arabidopsis thaliana [Wang 2009]
- methyl 2-([[4-(ethylsulfanyl)-6-methoxypyrimidin-2-yl]carbamoyl]sulfamoyl)benzoate; Escherichia coli [Yu 2007]
- methyl 2-([[4-(methylamino)-6-(propylsulfanyl)-1,3,5-triazin-2-yl]carbamoyl]sulfamoyl)benzoate; Escherichia coli [Yu 2007]
- methyl 2-([[4-chloro-6-(methylamino)-1,3,5-triazin-2-yl]carbamoyl]sulfamoyl)benzoate; Escherichia coli [Yu 2007]
- methyl 2-([[4-chloro-6-(methylsulfanyl)pyrimidin-2-yl]carbamoyl]sulfamoyl)benzoate; Escherichia coli [Yu 2007]
- methyl 2-([[4-ethoxy-6-(methylamino)-1,3,5-triazin-2-yl]carbamoyl]sulfamoyl)benzoate; Escherichia coli [Yu 2007]
- methyl 2-([[4-methoxy-6-(methylsulfanyl)pyrimidin-2-yl]carbamoyl]sulfamoyl)benzoate; Escherichia coli [Yu 2007]
- methyl 2-([[4-methoxy-6-(propylsulfanyl)-1,3,5-triazin-2-yl]carbamoyl]sulfamoyl)benzoate; Escherichia coli [Yu 2007]
- methyl 2-([[5-bromo-4-(bromomethyl)pyrimidin-2-yl]carbamoyl]sulfamoyl)benzoate; Escherichia coli [Yu 2007]
- methyl 2-([[5-bromo-4-(dibromomethyl)pyrimidin-2-yl]carbamoyl]sulfamoyl)benzoate; Escherichia coli [Yu 2007]
- methyl 2-([[5-bromo-4-(ethoxymethyl)pyrimidin-2-yl]carbamoyl]sulfamoyl)benzoate; Escherichia coli [Yu 2007]
- methyl 2-([[5-bromo-4-(methoxymethyl)pyrimidin-2-yl]carbamoyl]sulfamoyl)benzoate; Escherichia coli [Yu 2007]
- methyl 2-[[(4-methoxy-6-methyl-1,3,5-triazin-2-yl)carbamoyl]sulfamoyl]benzoate; Escherichia coli [Yu 2007]
- methyl 2-[[(4-methylpyrimidin-2-yl)carbamoyl]sulfamoyl]benzoate; Escherichia coli [Yu 2007]
- methyl 2-[[(5-bromo-4-methylpyrimidin-2-yl)carbamoyl]sulfamoyl]benzoate; Escherichia coli [Yu 2007]
- methyl 3-[(4,6-dimethoxypyrimidin-2-yl)oxy]-5-methylbiphenyl-2-carboxylate; Arabidopsis thaliana [Li 2018]
- methyl 3-[(4,6-dimethoxypyrimidin-2-yl)oxy]biphenyl-2-carboxylate; Arabidopsis thaliana [Li 2018]
- methyl-2-[(4-methoxy-6-methyl-1,3,5-triazin-2-yl)carbamoylsulfamoyl]benzoate; Mycobacterium tuberculosis [Gokhale 2015]
- metosulam; Arabidopsis thaliana, Poa annua [Brosnan 2016]
- metsulfuron methyl; Mycobacterium avium, Mycobacterium kansasii, Mycobacterium tuberculosis, Mycobacteroides abscessus [Sohn 2008, Gokhale 2015]
- metsulfuron methyl (IC50: 0.006 mM, over 80% inhibition at 0.04 mM); Mycobacterium tuberculosis [Choi 2006]
- metsulfuron methyl (a sulfonylurea herbicide, complex inhibition, overview); Arabidopsis thaliana, Brassica napus, Gossypium hirsutum, Helianthus annuus, Nicotiana tabacum [Duggleby 2008]
- metsulfuron-methyl; Triticum aestivum, Nicotiana tabacum, Raphanus sativus [Southan 1996, Chang 1997b, Vercellino 2018]
- metsulfuron-methyl (herbicide-resistant enzyme variant from Pseudomonas sp. Lm10 shows 56fold higher resistance than the sensitive variant from Pseudomonas putida KT2440); Pseudomonas sp. [Lang 2011]
- metsulfuronmethyl; Bacillus anthracis [Kalme 2008]
- Mg2+ (0.5 mM, 80% residual activity); Enterobacter cloacae [Kaushal 2003]
- Mn2+ (0.5 mM, 28% residual activity); Enterobacter cloacae [Kaushal 2003]
- Mn2+ (activates, high concentrations inhibit); Haloferax volcanii [Vyazmensky 2000]
- monosulfuron; Amaranthus retroflexus, Arabidopsis thaliana, Brassica napus, Digitaria adscendens, Echinochloa crus-galli [Wei 2017]
- monosulfuron (93% inhibition at 100 mg/l); Arabidopsis thaliana [Lv 2018]
- N-(4,6-dimethylpyrimidin-2-yl)-5-methyl-6,7,8,8a-tetrahydro-5aH-cyclopenta[e][1,2,4]triazolo[1,5-a]pyrimidine-2-sulfonamide; Nicotiana tabacum [Yoon 2002, Le 2005a]
- N-(4,6-dimethylpyrimidin-2-yl)-5-methyl-6,7,8,8a-tetrahydro-5aH-cyclopenta[e][1,2,4]triazolo[1,5-a]pyrimidine-2-sulfonamide (i.e. TP); Nicotiana tabacum [Oh 2001]
- N-(4,6-dimethylpyrimidin-2-yl)-5-methyl-6,7,8,8a-tetrahydro-5aH-cyclopenta[e][1,2,4]triazolo[1,5-a]pyrimidine-2-sulfonamide (wild-type, 50% inhibition at 0.00262 mM, mutant C411S, 50% inhibition at 0.00668 mM, mutant C607S, 50% inhibition at 0.00887 mM); Nicotiana tabacum [Shin 2000]
- N-([4-[(benzyloxy)methyl]-5-bromopyrimidin-2-yl]carbamoyl)-2-chlorobenzenesulfonamide; Escherichia coli [Yu 2007]
- N-([5-bromo-4-[(prop-2-en-1-yloxy)methyl]pyrimidin-2-yl]carbamoyl)-2-(2-chloroethoxy)benzenesulfonamide; Escherichia coli [Yu 2007]
- N-[(4,6-dimethoxypyrimidin-2-yl)carbamoyl]-2-(ethylsulfanyl)-6-(2-fluoro-1-hydroxyethyl)benzenesulfonamide (i.e. K12147); Mycobacterium tuberculosis [Sohn 2008]
- N-[(4,6-dimethoxypyrimidin-2-yl)carbamoyl]-2-fluoro-6-nitrobenzenesulfonamide; Amaranthus retroflexus, Brassica napus, Digitaria adscendens, Echinochloa crus-galli [Wei 2017]
- N-[(4,6-dimethoxypyrimidin-2-yl)carbamoyl]-2-fluoro-6-nitrobenzenesulfonamide (68.4% inhibition at 10 mg/l); Arabidopsis thaliana [Wei 2017]
- N-[(4,6-dimethoxypyrimidin-2-yl)carbamoyl]-2-iodo-6-nitrobenzenesulfonamide; Amaranthus retroflexus, Brassica napus, Digitaria adscendens, Echinochloa crus-galli [Wei 2017]
- N-[(4,6-dimethoxypyrimidin-2-yl)carbamoyl]-2-iodo-6-nitrobenzenesulfonamide (65.1% inhibition at 10 mg/l); Arabidopsis thaliana [Wei 2017]
- N-[(4,6-dimethoxypyrimidin-2-yl)carbamoyl]-2-nitrobenzenesulfonamide; Escherichia coli [Yu 2007]
- N-[(4,6-dimethylpyrimidin-2-yl)carbamoyl]-2-nitro-6-(2,2,2-trifluoroethoxy)benzenesulfonamide; Amaranthus retroflexus, Brassica napus, Digitaria adscendens, Echinochloa crus-galli [Wei 2017]
- N-[(4,6-dimethylpyrimidin-2-yl)carbamoyl]-2-nitro-6-(2,2,2-trifluoroethoxy)benzenesulfonamide (65.1% inhibition at 10 mg/l); Arabidopsis thaliana [Wei 2017]
- N-[(4-chloro-6-methoxypyrimidin-2-yl)carbamoyl]-2-nitrobenzenesulfonamide; Escherichia coli [Yu 2007]
- N-[(4-methylpyrimidin-2-yl)carbamoyl]-2-nitrobenzenesulfonamide; Escherichia coli, Arabidopsis thaliana [Yu 2007, Wang 2009]
- N-[(5-bromo-4,6-dimethoxypyrimidin-2-yl)carbamoyl]-2-[(2-chloroethoxy)methyl]benzenesulfonamide; Escherichia coli [Yu 2007]
- N-[(5-bromo-4,6-dimethoxypyrimidin-2-yl)carbamoyl]-2-chlorobenzenesulfonamide; Escherichia coli [Yu 2007]
- N-[(5-bromo-4,6-dimethoxypyrimidin-2-yl)carbamoyl]-2-nitrobenzenesulfonamide; Escherichia coli [Yu 2007]
- N-[(5-bromo-4,6-dimethylpyrimidin-2-yl)carbamoyl]-2-[(2-chloroethoxy)methyl]benzenesulfonamide; Escherichia coli [Yu 2007]
- N-[(5-bromo-4,6-dimethylpyrimidin-2-yl)carbamoyl]-2-nitrobenzenesulfonamide; Escherichia coli [Yu 2007]
- N-[(5-bromo-4-chloro-6-methoxypyrimidin-2-yl)carbamoyl]-2-[(2-chloroethoxy)methyl]benzenesulfonamide; Escherichia coli [Yu 2007]
- N-[(5-bromo-4-chloro-6-methoxypyrimidin-2-yl)carbamoyl]-2-chlorobenzenesulfonamide; Escherichia coli [Yu 2007]
- N-[(5-bromo-4-methoxypyrimidin-2-yl)carbamoyl]-2-nitrobenzenesulfonamide; Escherichia coli [Yu 2007]
- N-[(5-bromo-4-methylpyrimidin-2-yl)carbamoyl]-2-nitrobenzenesulfonamide; Escherichia coli [Yu 2007]
- N-[(5-bromopyrimidin-2-yl)carbamoyl]-2-chlorobenzenesulfonamide; Escherichia coli [Yu 2007]
- N-[[(4-methoxy-1,3,5-triazin-2-yl)amino]carbonyl]-1-phenylmethanesulfonamide - methyl hydroperoxide (ratio 1:1); Nicotiana tabacum [Yoon 2002]
- N-[[(4-methoxy-1,3,5-triazin-2-yl)amino]carbonyl]-1-phenylmethanesulfonamide - methyl hydroperoxide (ratio 1:1, i.e. Londax); Nicotiana tabacum [Oh 2001, Le 2005a]
- N-[[5-bromo-4-(1-methylethoxy)pyrimidin-2-yl]carbamoyl]-2-nitrobenzenesulfonamide; Escherichia coli [Yu 2007]
- N-[[5-bromo-4-(bromomethyl)pyrimidin-2-yl]carbamoyl]-2-[(2-chloroethoxy)methyl]benzenesulfonamide; Escherichia coli [Yu 2007]
- N-[[5-bromo-4-(bromomethyl)pyrimidin-2-yl]carbamoyl]-2-nitrobenzenesulfonamide; Escherichia coli [Yu 2007]
- N-[[5-bromo-4-(dibromomethyl)pyrimidin-2-yl]carbamoyl]-2-[(2-chloroethoxy)methyl]benzenesulfonamide; Escherichia coli [Yu 2007]
- N-[[5-bromo-4-(dibromomethyl)pyrimidin-2-yl]carbamoyl]-2-nitrobenzenesulfonamide; Escherichia coli [Yu 2007]
- N-[[5-bromo-4-(ethenyloxy)pyrimidin-2-yl]carbamoyl]-2-nitrobenzenesulfonamide; Escherichia coli [Yu 2007]
- N-[[5-bromo-4-(ethoxymethyl)pyrimidin-2-yl]carbamoyl]-2-[(2-chloroethoxy)methyl]benzenesulfonamide; Escherichia coli [Yu 2007]
- N-[[5-bromo-4-(ethoxymethyl)pyrimidin-2-yl]carbamoyl]-2-chlorobenzenesulfonamide; Escherichia coli [Yu 2007]
- N-[[5-bromo-4-(methoxymethyl)pyrimidin-2-yl]carbamoyl]-2-[(2-chloroethoxy)methyl]benzenesulfonamide; Escherichia coli [Yu 2007]
- N-[[5-bromo-4-(methoxymethyl)pyrimidin-2-yl]carbamoyl]-2-chlorobenzenesulfonamide; Escherichia coli [Yu 2007]
- N-[[5-bromo-4-(tribromomethyl)pyrimidin-2-yl]carbamoyl]-2-nitrobenzenesulfonamide; Escherichia coli [Yu 2007]
- N-phenyl-3-(phenyldisulfanyl)-1H-1,2,4-triazole-1-carboxamide (strong inhibition); Mycobacterium tuberculosis [Gokhale 2015]
- N-phthalyl-L-isoleucine anilide (50% inhibition at 0.1 mM, crude enzyme preparation); Zea mays [Huppatz 1985b]
- N-phthalyl-L-phenylalanine anilide (50% inhibition at 0.047 mM, crude enzyme preparation); Zea mays [Huppatz 1985b]
- N-phthalyl-L-valine anilide (50% inhibition at 0.0023 mM, crude enzyme preparation); Zea mays [Huppatz 1985b]
- N-phthalyl-L-valine-anilide (and related compounds); Zea mays [Huppatz 1985a]
- NADP+ (0.01 mM, 63% inhibition); Enterobacter cloacae [Kaushal 2003]
- NADPH (0.01 mM, 100% inhibition); Enterobacter cloacae [Kaushal 2003]
- NC-311; Mycobacterium tuberculosis [Choi 2010]
- NC-311 (sulfonylurea derivative, wild-type, 50% inhibition at 9.39 nM, mutant C411S, 50% inhibition at 16.83 nM, mutant C607S, 50% inhibition at 20.25 nM); Nicotiana tabacum [Shin 2000]
- NC-311 (sulfonylurea inhibitor); Nicotiana tabacum [Yoon 2010]
- NEM; Claviceps purpurea [Maier 1989]
- nicosulfuron; Setaria viridis, Arabidopsis thaliana, Poa annua [Laplante 2009, Brosnan 2016]
- no effect: Mg2+; Lactococcus lactis [Kisrieva 2001]
- PCMB; Neurospora crassa, Claviceps purpurea [Glatzer 1972, Maier 1989]
- penoxsulam; Arabidopsis thaliana [Garcia 2017b, Lonhienne 2018]
- penoxsulam (95% inhibition after 40 min at 0.002 mM); Saccharomyces cerevisiae [Lonhienne 2018]
- phosphate (inhibits activity of enzyme assayed in acetate buffer); Bacillus subtilis [Holtzclaw 1975]
- phosphoenolpyruvate (noncompetitive); Leuconostoc mesenteroides [Phalip 1995]
- primisulfuron; Arabidopsis thaliana, Poa annua [Brosnan 2016]
- primisulfuron methyl (IC50: 0.0042 mM, over 80% inhibition at 0.04 mM); Mycobacterium tuberculosis [Choi 2006]
- primisulfuron-methyl (1 mM, 50% inhibition); Serratia marcescens [Yang 1997]
- propan-2-yl 4-bromo-3-[[(4-methylpyrimidin-2-yl)carbamoyl]sulfamoyl]benzoate; Mycobacterium tuberculosis [Gokhale 2015]
- propoxycarbazone; Arabidopsis thaliana, Poa annua, Saccharomyces cerevisiae [Brosnan 2016, Qu 2017, Lonhienne 2018]
- propoxycarbazone (about 55% enzyme inhibition after 2 h at enzyme:inhibitor ratio of 10:1); Arabidopsis thaliana [Garcia 2017b]
- propyl 4-(2-(4,6-dimethoxypyrimidin-2-yloxy)benzylamino)benzoate (i.e. ZJ0273. ALS activity in vivo is hardly affected by ZJ0273 at 100 mg/l); Brassica napus [Zhang 2009]
- propyl 4-(2-(4,6-dimethoxypyrimidin-2-yloxy)benzylamino)benzoate (i.e. ZJ0273. Decline of ALS activity and lower biomass production at a rate of 10 mg/l of ZJ0273); Hordeum vulgare [Zhang 2009]
- propyl 4-(2-(4,6-dimethoxypyrimidin-2-yloxy)benzylamino)benzoate (i.e. ZJ0273. Moderate susceptibility of plants); Alopecurus aequalis, Malachium aquaticum [Zhang 2009]
- propyl 4-(2-(4,6-dimethoxypyrimidin-2-yloxy)benzylamino)benzoate (i.e.ZJ0273); Brassica napus [Liu 2008]
- prosulfuron; Arabidopsis thaliana, Poa annua [Brosnan 2016]
- pyrazosulfuron ethyl; Mycobacterium avium, Mycobacterium kansasii, Mycobacterium tuberculosis, Mycobacteroides abscessus [Sohn 2008]
- pyrazosulfuron ethyl (IC50: 87 nM, over 80% inhibition at 0.04 mM); Mycobacterium tuberculosis [Choi 2006]
- pyrazosulfuron ethyl (IC50: 870 nM); Mycobacterium tuberculosis [Choi 2005]
- pyrazosulfuron-ethyl (a sulfonylurea herbicide); Oryza sativa [Kawai 2007]
- pyrazosulfuronethyl; Bacillus anthracis [Kalme 2008]
- pyriftalid; Arabidopsis thaliana, Poa annua [Li 2006, Brosnan 2016, Qu 2017]
- pyrimidinyl-(thio) benzoates; Arabidopsis thaliana, Poa annua [Brosnan 2016]
- pyrimidinylthiobenzoate; Myosoton aquaticum [Liu 2015]
- pyrimidylsalicylate (0.025 mM, 60% inhibition); Serratia marcescens [Yang 1997]
- pyriminobac (a pyrimidinylcarboxylate herbicide; mutant W548L/S627I, 13% inhibition at 0.1 nM); Oryza sativa [Kawai 2007]
- pyriminobac-methyl (herbicide-resistant enzyme variant from Pseudomonas sp. Lm10 shows 9.2fold higher resistance than the sensitive variant from Pseudomonas putida KT2440); Pseudomonas sp. [Lang 2011]
- pyrithiobac; Myosoton aquaticum, Arabidopsis thaliana, Poa annua [Liu 2015, Brosnan 2016]
- pyrithiobac (about 70% enzyme inhibition after 2 h at enzyme:inhibitor ratio of 10:1); Arabidopsis thaliana [Garcia 2017b]
- pyrithiobac sodium (inhibitor of wild-type enzyme, poor inhibition of the P197E mutant enzyme); Myosoton aquaticum [Liu 2015]
- pyrithiobac-sodium (a pyrimidinylcarboxylate herbicide; mutant W548L/S627I, 32% inhibition at 0.1 nM); Oryza sativa [Kawai 2007]
- pyroxsulam; Arabidopsis thaliana, Poa annua [Brosnan 2016]
- pyroxsulam (inhibitor of wild-type enzyme, poor inhibition of the P197E mutant enzyme); Myosoton aquaticum [Liu 2015]
- rifampicin; Mycobacterium avium, Mycobacterium kansasii, Mycobacterium tuberculosis, Mycobacteroides abscessus [Sohn 2008]
- Rifampin; Mycobacterium tuberculosis [Lu 2015]
- rimsulfuron; Oryza sativa Japonica Group [Fang 2020]
- SO42- (competitive when assayed in phosphate buffer, mixed type, when assayed in acetate buffer); Bacillus subtilis [Holtzclaw 1975]
- sodium 3-[(4,6-dimethoxypyrimidin-2-yl)oxy]-5-methylbiphenyl-2-carboxylate; Arabidopsis thaliana [Li 2018]
- sodium 3-[(4,6-dimethoxypyrimidin-2-yl)oxy]biphenyl-2-carboxylate; Arabidopsis thaliana [Li 2018]
- Sodium acetate; Enterobacter cloacae [Kaushal 2003]
- Sodium formate; Enterobacter cloacae [Kaushal 2003]
- sodium propionate; Enterobacter cloacae [Kaushal 2003]
- sucrose; Lindernia dubia, Lindernia micrantha, Lindernia procumbens, Schoenoplectiella juncoides [Uchino 2007a]
- sulfometuron; Alopecurus myosuroides [Gardin 2015]
- sulfometuron methyl; Escherichia coli, Haemophilus influenzae, Arabidopsis thaliana, Brassica napus, Gossypium hirsutum, Helianthus annuus, Nicotiana tabacum, Haloferax volcanii, Mycobacterium tuberculosis, Geobacillus stearothermophilus [Bar-Ilan 2001, Choi 2007a, Duggleby 2008, Belenky 2012, Vyazmensky 2000, Gokhale 2015, Porat 2004, Lu 2015]
- sulfometuron methyl (IC50: 0.0048 mM, over 80% inhibition at 0.04 mM); Mycobacterium tuberculosis [Choi 2006]
- sulfometuron methyl (active against Mycobacterium tuberculosis both in vitro and in vivo); Mycobacterium tuberculosis [Sohn 2008]
- sulfometuron methyl (the enzyme inhibitor shows activity against Mycobacterium tuberculosis both in vitro and in vivo); Mycobacterium avium, Mycobacterium kansasii, Mycobacteroides abscessus [Sohn 2008]
- sulfometuron-methyl; Hordeum vulgare, Spinacia oleracea, Oryza sativa Japonica Group [Delfourne 1994, Fang 2020]
- sulfometuron-methyl (2.5 mM, 50% inhibition); Serratia marcescens [Yang 1997]
- sulfometuron-methyl (enzyme form AHS I and AHS II); Zea mays [Singh 1988a]
- sulfometuronmethyl; Bacillus anthracis [Kalme 2008]
- sulfonylaminocarbonyltriazolinone; Myosoton aquaticum [Liu 2015]
- sulfonylurea; Myosoton aquaticum, Poa annua [Liu 2015, Brosnan 2016]
- sulfonylurea (potently inhibiting herbicide); Nicotiana tabacum [Karim 2006]
- sulfonylurea (the inhibition by sulfonylurea is non-competitive or nearly competitive with respect to pyruvate); Escherichia coli [Chipman 2006]
- thiamine thiazolone diphosphate; Zea mays [Roux 1996]
- thiencarbazone; Arabidopsis thaliana, Poa annua [Brosnan 2016]
- thiencarbazone methyl; Arabidopsis thaliana, Saccharomyces cerevisiae [Garcia 2017a, Lonhienne 2018]
- thiencarbazone methyl (94% inhibition after 60 min at 0.002 mM); Saccharomyces cerevisiae [Lonhienne 2018]
- thiencarbazone methyl (about 40% enzyme inhibition after 2 h at enzyme:inhibitor ratio of 10:1); Arabidopsis thaliana [Garcia 2017b]
- thifensulfuron-methyl; Schoenoplectiella juncoides [Uchino 2007b]
- thifensulfuronmethyl; Bacillus anthracis [Kalme 2008]

References:
[Singh 1988a] Singh, B.K.; Stidham, M.A.; Shaner, D.L. Separation and characterization of two forms of acetohydroxy acid synthase from black mexican sweet corn cells (1988), J. Chromatogr., 444, 251-261.
[Xing 1987] Xing, R.; Whitman, W.B. Sulfometuron methyl-sensitive and -resistant acetolactate synthases of the archaebacteria Methanococcus spp. (1987), J. Bacteriol., 169, 4486-4492.
[Huppatz 1985a] Huppatz, J.L.; Casida, J.E. Acetohydroxyacid synthase inhibitors: N-phthalyl-L-valine and related compounds (1985), Z. Naturforsch. C, 40, 652-656.
[Gollop 1983] Gollop, N.; Chipman, D.M.; Barak, Z. Inhibition of acetohydroxy acid synthase by leucine (1983), Biochim. Biophys. Acta, 748, 34-39.
[Oda 1982] Oda, Y.; Nakano, Y.; Kitaoka, S. Properties and regulation of valine-sensitive acetolactate synthase from mitochondria of Euglena gracilis (1982), J. Gen. Microbiol., 128, 1211-1216.
[DeFelice 1982] DeFelice, M.; Lago, C.T.; Squires, C.H.; Calvo, J.M. Acetohydroxy acid synthase isoenzymes of Escherichia coli K12 and Salmonella typhimurium (1982), Ann. Microbiol., 133A, 251-256.
[Holtzclaw 1975] Holtzclaw, W.D.; Chapman, L.F Degradative acetolactate synthase of Bacillus subtilis: purification and properties (1975), J. Bacteriol., 121, 917-922.
[Arfin 1973a] Arfin, S.M.; Koziell, D.A. Acetolactate synthase of Pseudomonas aeruginosa I. Purification and allosteric properties (1973), Biochim. Biophys. Acta, 321, 348-355.
[Chin 1973] Chin, N.W.; Trela, J.M. Comparison of acetohydroxy-acid synthetases from two extreme thermophilic bacteria (1973), J. Bacteriol., 114, 674-678.
[Glatzer 1972] Glatzer, L.; Eakin, E.; Wagner, R.P. Acetohydroxy acid synthetase with a pH optimum of 7.5 from Neurospora crassa mitochondria: characterization and partial purification (1972), J. Bacteriol., 112, 453-464.
[Blatt 1972] Blatt, J.M.; Pledger, W.J.; Umbarger, H.E. Isoleucine and valine metabolism in Escherichia coli. XX. Multiple forms of acetohydroxy acid synthetase (1972), Biochem. Biophys. Res. Commun., 48, 444-450.
[Chang 1997a] Chang, A.K.; Duggleby, R.G. Expression, purification and characterization of Arabidopsis thaliana acetohydroxyacid synthase (1997), Biochem. J., 327, 161-169.
[Delfourne 1994] Delfourne, E.; Bastide, J.; Badon, R.; Rachon, A.; Genix, P. Specificity of plant acetohydroxyacid synthase: formation of products and inhibition by herbicides (1994), Plant Physiol. Biochem., 32, 473-477.
[Roux 1996] Roux, C.; Delfourne, E.; Bastide, J. Activation and inhibition of maize acetohydroxyacid synthase by thiamine analogues (1996), Plant Physiol. Biochem., 34, 293-299.
[Bekkaoui 1993] Bekkaoui, F.; Schorr, P.; Crosby, W.L. Acetolactate synthase from Brassica napus: immunological characterization and quarternary structure of the native enzyme (1993), Physiol. Plant., 88, 475-484.
[Southan 1996] Southan, M.D.; Copeland, L. Physical and kinetic properties of acetohydroxyacid synthase from wheat leaves (1996), Physiol. Plant., 98, 824-832.
[Singh 1992] Singh, B.; Szamosi, I.; Hand, J.M.; Misra, R. Arabidopsis acetohydroxyacid synthase expressed in Escherichia coli is insensitive to the feedback inhibitors (1992), Plant Physiol., 99, 812-815.
[Joo 1998] Joo, H.S.; Kim, S.S. Purification and characterization of the catabolic alpha-acetolactate synthase from Serratia marcescens (1998), J. Biochem. Mol. Biol., 31, 37-43.
[Yang 1997] Yang, J.; Kim, S. Effect of pyrimidylsalicylate on the valine sensitive acetolactate synthase purified from Serratia marcescens (1997), J. Biochem. Mol. Biol., 30, 13-17.
[Maier 1989] Maier, W.; Luthra, R.; Gröger, D. Acetohydroxyacid synthase from Claviceps purpurea: partial purification and characterization (1989), J. Basic Microbiol., 29, 483-490.
[Chong 1997] Chong, C.K.; Chang, S.I.; Choi, J.D. Purification and characterization of acetolactate synthase from barley (1997), J. Biochem. Mol. Biol., 30, 274-279.
[Phalip 1995] Phalip, V.; Schmitt, P.; Divies, C. Purification and characterization of the catabolic alpha-acetolactate synthase from Leuconostoc mesenteroides subsp. cremonis (1995), Curr. Microbiol., 31, 316-321.
[Chang 1997b] Chang, S.I.; Kang, M.K.; Choi, J.D.; Namgoong, S.K. Soluble overexpression in Escherichia coli, and purification and characterization of wild-type recombinant tobacco acetolactate synthase (1997), Biochem. Biophys. Res. Commun., 234, 549-553.
[Yang 1993] Yang, J.H.; Kim, S.S. Purification and characterization of the valine sensitive acetolactate synthase from Serratia marcescens ATCC 25419 (1993), Biochim. Biophys. Acta, 1157, 178-184.
[Kisrieva 2001] Kisrieva, Y.S.; Serebrennikov, V.M.; Eneiskaya, E.V.; Zagustina, N.A.; Bezborodov, A.M. Isolation, purification, and characterization of acetolactate synthase from a Lactococcus lactis culture (2001), Appl. Biochem. Microbiol., 37, 201-205.
[Shin 2000] Shin, H.J.; Chong, C.K.; Chang, S.I.; Choi, J.D. Structural and functional role of cysteinyl residues in tobacco acetolactate synthase (2000), Biochem. Biophys. Res. Commun., 271, 801-806.
[Oh 2001] Oh, K.J.; Park, E.J.; Yoon, M.Y.; Han, T.R.; Choi, J.D. Roles of histidine residues in tobacco acetolactate synthase (2001), Biochem. Biophys. Res. Commun., 282, 1237-1243.
[Yoon 2002] Yoon, T.Y.; Chung, S.M.; Chang, S.I.; Yoon, M.Y.; Hahn, T.R.; Choi, J.D. Roles of lysine 219 and 255 residues in tobacco acetolactate synthase (2002), Biochem. Biophys. Res. Commun., 293, 433-439.
[Pang 1999] Pang, S.S.; Duggleby, R.G. Expression, purification, characterization, and reconstitution of the large and small subunits of yeast acetohydroxyacid synthase (1999), Biochemistry, 38, 5222-5231.
[Bar-Ilan 2001] Bar-Ilan, A.; Balan, V.; Tittmann, K.; Golbik, R.; Vyazmensky, M.; Hubner, G.; Barak, Z.; Chipman, D.M. Binding and activation of thiamin diphosphate in acetohydroxyacid synthase (2001), Biochemistry, 40, 11946-11954.
[Le 2005a] Le, D.T.; Yoon, M.Y.; Tae Kim, Y.; Choi, J.D. Two consecutive aspartic acid residues conferring herbicide resistance in tobacco acetohydroxy acid synthase (2005), Biochim. Biophys. Acta, 1749, 103-112.
[Tanaka 2003] Tanaka, Y. Properties of acetolactate synthase from sulfonylurea-resistant Scirpus juncoides Roxb. var. ohwianus T. Koyama (2003), Pestic. Biochem. Physiol., 77, 147-153.
[Kaushal 2003] Kaushal, A.; Pabbi, S.; Sharma, P. Characterization of 2,3-butanediol-forming and valine-sensitive alpha-acetolactate synthase of Enterobacter cloacae (2003), World J. Microbiol. Biotechnol., 19, 487-493.
[Elisakova 2005] Elisakova, V.; Patek, M.; Holatko, J.; Nesvera, J.; Leyval, D.; Goergen, J.L.; Delaunay, S. Feedback-resistant acetohydroxy acid synthase increases valine production in Corynebacterium glutamicum (2005), Appl. Environ. Microbiol., 71, 207-213.
[Le 2005b] Le, D.T.; Choi, J. FAD-independent and herbicide-resistant mutants of tobacco acetohydroxy acid synthase (2005), Bull. Korean Chem. Soc., 26, 916-920.
[Choi 2006] Choi, K.; Noh, K.M.; Choi, J.; Park, J.; Won, H.; Kim, J.; Kim, J.; Yoon, M. Sulfonylurea is a non-competitive inhibitor of acetohydroxyacid synthase from Mycobacterium tuberculosis (2006), Bull. Korean Chem. Soc., 27, 1697-1700.
[Karim 2006] Karim, M.; Shim, M.; Kim, J.; Choi, K.; Kim, J.; Choi, J.; Yoon, M. The catalytic role of the W573 in the mobile loop of recombinant acetohydroxyacid synthase from tobacco (2006), Bull. Korean Chem. Soc., 27, 549-555.
[Chipman 2006] Chipman, D.M.; Duggleby, R.G.; Tittmann, K. Mechanisms of acetohydroxyacid synthases (2006), Curr. Opin. Chem. Biol., 10, 88.
[Choi 2005] Choi, K.J.; Yu, Y.G.; Hahn, H.G.; Choi, J.D.; Yoon, M.Y. Characterization of acetohydroxyacid synthase from Mycobacterium tuberculosis and the identification of its new inhibitor from the screening of a chemical library (2005), FEBS Lett., 579, 4903-4910.
[Li 2006] Li, Y.X.; Luo, Y.P.; Xi, Z.; Niu, C.; He, Y.Z.; Yang, G.F. Design and syntheses of novel phthalazin-1(2H)-one derivatives as acetohydroxyacid synthase inhibitors (2006), J. Agric. Food Chem., 54, 9135-9139.
[Le 2005c] Le, D.T.; Yoon, M.Y.; Kim, Y.T.; Choi, J.D. Roles of three well-conserved arginine residues in mediating the catalytic activity of tobacco acetohydroxy acid synthase (2005), J. Biochem., 138, 35-40.
[Liu 2008] Liu, F.; Zhang, F.; Jin, Z.; He, Y.; Fang, H.; Ye, Q.; Zhou, W. Determination of acetolactate synthase activity and protein content of oilseed rape (Brassica napus L.) leaves using visible/near-infrared spectroscopy (2008), Anal. Chim. Acta, 629, 56-65.
[Blombach 2009] Blombach, B.; Hans, S.; Bathe, B.; Eikmanns, B.J. Acetohydroxyacid synthase, a novel target for improvement of L-lysine production by Corynebacterium glutamicum (2009), Appl. Environ. Microbiol., 75, 419-427.
[Choi 2007a] Choi, K.J.; Noh, K.M.; Kim, D.E.; Ha, B.H.; Kim, E.E.; Yoon, M.Y. Identification of the catalytic subunit of acetohydroxyacid synthase in Haemophilus influenzae and its potent inhibitors (2007), Arch. Biochem. Biophys., 466, 24-30.
[Choi 2007b] Choi, K.; Pham, C.N.; Jung, H.; Han, S.; Choi, J.; Kim, J.; Yoon, M. Expression of acetohydroxyacid synthase from Bacillus anthracis and its potent inhibitors (2007), Bull. Korean Chem. Soc., 28, 1109-1113.
[Yu 2007] Yu, Z.; Niu, C.; Ban, S.; Wen, X.; Xi, Z. Study on structure-activity relationship of mutation-dependent herbicide resistance acetohydroxyacid synthase through 3D-QSAR and mutation (2007), Chin. Sci. Bull., 52, 1929-1941.
[Kalme 2008] Kalme, S.; Pham, C.; Gedi, V.; Le, D.; Choi, J.; Kim, S.; Yoon, M. Inhibitors of Bacillus anthracis acetohydroxyacid synthase (2008), Enzyme Microb. Technol., 43, 270-275.
[Wang 2009] Wang, J.G.; Lee, P.K.; Dong, Y.H.; Pang, S.S.; Duggleby, R.G.; Li, Z.M.; Guddat, L.W. Crystal structures of two novel sulfonylurea herbicides in complex with Arabidopsis thaliana acetohydroxyacid synthase (2009), FEBS J., 276, 1282-1290.
[Sohn 2008] Sohn, H.; Lee, K.S.; Ko, Y.K.; Ryu, J.W.; Woo, J.C.; Koo, D.W.; Shin, S.J.; Ahn, S.J.; Shin, A.R.; Song, C.H.; Jo, E.K.; Park, J.K.; Kim, H.J. In vitro and ex vivo activity of new derivatives of acetohydroxyacid synthase inhibitors against Mycobacterium tuberculosis and non-tuberculous mycobacteria (2008), Int. J. Antimicrob. Agents, 31, 567-571.
[Kawai 2007] Kawai, K.; Kaku, K.; Izawa, N.; Shimizu, T.; Fukuda, A.; Tanaka, Y. A novel mutant acetolactate synthase gene from rice cells, which confers resistance to ALS-inhibiting herbicides (2007), J. Pestic. Sci., 32, 89-98.
[Zhang 2009] Zhang, F.; Jin, Z.; Naeem, M.; Ahmed, Z.; Gong, H.; Lu, L.; Ye, Q.; Zhou, W. Spatial and temporal changes in acetolactate synthase activity as affected by new herbicide ZJ0273 in rapeseed, barley and water chickweed (2009), Pestic. Biochem. Physiol., 95, 63-71.
[Duggleby 2008] Duggleby, R.G.; McCourt, J.A.; Guddat, L.W. Structure and mechanism of inhibition of plant acetohydroxyacid synthase (2008), Plant Physiol. Biochem., 46, 309-324.
[Laplante 2009] Laplante, J.; Rajcan, I.; Tardif, F.J. Multiple allelic forms of acetohydroxyacid synthase are responsible for herbicide resistance in Setaria viridis (2009), Theor. Appl. Genet., 119, 577-585.
[Uchino 2007a] Uchino, A.; Watanabe, H. Effects of pyruvate and sucrose on acetolactate synthase activity in Lindernia species and Schoenoplectus juncoides in an in vivo assay (2007), Weed Biol. Manag., 7, 184-187.
[Uchino 2007b] Uchino, A.; Ogata, S.; Kohara, H.; Yoshida, S.; Yoshioka, T.; Watanabe, H. Molecular basis of diverse responses to acetolactate synthase-inhibiting herbicides in sulfonylurea-resistant biotypes of Schoenoplectus juncoides (2007), Weed Biol. Manag., 7, 89-96.
[Yoon 2010] Yoon, M.; Gedi, V.; Kim, J.; Park, Y.; Kim, D.; Park, E.; Choi, J. Structural and functional evaluation of three well-conserved serine residues in tobacco acetohydroxyacid synthase (2010), Biochimie, 92, 65-70.
[Lang 2011] Lang, Z.F.; Shen, J.J.; Cai, S.; Zhang, J.; He, J.; Li, S.P. Expression, characterization, and site-directed mutation of a multiple herbicide-resistant acetohydroxyacid synthase (rAHAS) from Pseudomonas sp. Lm10 (2011), Curr. Microbiol., 63, 145-150.
[Choi 2010] Choi, J.; Gedi, V.; Pham, C.; Ryu, K.; Lee, H.; Kim, G.; Yoon, M. Site-directed mutagenesis of catalytic and regulatory subunits of Mycobacterium tuberculosis acetohydroxyacid synthase (2010), Enzyme Microb. Technol., 46, 304-308.
[Belenky 2012] Belenky, I.; Steinmetz, A.; Vyazmensky, M.; Barak, Z.; Tittmann, K.; Chipman, D.M. Many of the functional differences between acetohydroxyacid synthase (AHAS) isozyme I and other AHASs are a result of the rapid formation and breakdown of the covalent acetolactate-thiamin diphosphate adduct in AHAS I (2012), FEBS J., 279, 1967-1979.
[Vyazmensky 2000] Vyazmensky, M.; Barak, Z.; Chipman, D.M., Eichler, J. Characterization of acetohydroxy acid synthase activity in the archaeon Haloferax volcanii (2000), Comp. Biochem. Physiol. B Biochem. Mol. Biol., 125, 205-210.
[Gokhale 2015] Gokhale, K.; Tilak, B. Mechanisms of bacterial acetohydroxyacid synthase (AHAS) and specific inhibitors of Mycobacterium tuberculosis AHAS as potential drug candidates against tuberculosis (2015), Curr. Drug Targets, 16, 689-699.
[Liu 2015] Liu, W.; Yuan, G.; Du, L.; Guo, W.; Li, L.; Bi, Y.; Wang, J. A novel Pro197Glu substitution in acetolactate synthase (ALS) confers broad-spectrum resistance across ALS inhibitors (2015), Pestic. Biochem. Physiol., 117, 31-38.
[Brosnan 2016] Brosnan, J.T.; Vargas, J.J.; Breeden, G.K.; Grier, L.; Aponte, R.A.; Tresch, S.; Laforest, M. A new amino acid substitution (Ala-205-Phe) in acetolactate synthase (ALS) confers broad spectrum resistance to ALS-inhibiting herbicides (2016), Planta, 243, 149-159.
[Porat 2004] Porat, I.; Vinogradov, M.; Vyazmensky, M.; Lu, C.D.; Chipman, D.M.; Abdelal, A.T.; Barak, Z. Cloning and characterization of acetohydroxyacid synthase from Bacillus stearothermophilus (2004), J. Bacteriol., 186, 570-574.
[Huppatz 1985b] Huppatz, J.L.; Casida, J.E. Acetohydroxyacid synthase inhibitors N-phthalyl-L-valine anilide and related compounds (1985), Z. Naturforsch. C, 40, 652-656 .
[Wei 2017] Wei, W.; Zhou, S.; Cheng, D.; Li, Y.; Liu, J.; Xie, Y.; Li, Y.; Li, Z. Design, synthesis and herbicidal activity study of aryl 2,6-disubstituted sulfonylureas as potent acetohydroxyacid synthase inhibitors (2017), Bioorg. Med. Chem. Lett., 27, 3365-3369 .
[Huo 2018] Huo, Y.; Zhan, Y.; Wang, Q.; Li, S.; Yang, S.; Nomura, C.T.; Wang, C.; Chen, S. Acetolactate synthase (AlsS) in Bacillus licheniformis WX-02 enzymatic properties and efficient functions for acetoin/butanediol and L-valine biosynthesis (2018), Bioprocess Biosyst. Eng., 41, 87-96 .
[Gardin 2015] Gardin, J.A.; Gouzy, J.; Carrere, S.; Delye, C. ALOMYbase, a resource to investigate non-target-site-based resistance to herbicides inhibiting acetolactate-synthase (ALS) in the major grass weed Alopecurus myosuroides (black-grass) (2015), BMC Genomics, 16, 590 .
[Lv 2018] Lv, X.H.; Ren, Z.L.; Liu, H.; Li, H.D.; Li, Q.S.; Wang, L.; Zhang, L.S.; Yao, X.K.; Cao, H.Q. Design, synthesis and biological evaluation of novel pyrazole sulfonamide derivatives as potential AHAS inhibitors (2018), Chem. Pharm. Bull., 66, 358-362 .
[Lu 2015] Lu, W.; Baig, I.A.; Sun, H.J.; Cui, C.J.; Guo, R.; Jung, I.P.; Wang, D.; Dong, M.; Yoon, M.Y.; Wang, J.G. Synthesis, crystal structure and biological evaluation of substituted quinazolinone benzoates as novel antituberculosis agents targeting acetohydroxyacid synthase (2015), Eur. J. Med. Chem., 94, 298-305 .
[Garcia 2017a] Garcia, M.D.; Wang, J.G.; Lonhienne, T.; Guddat, L.W. Crystal structure of plant acetohydroxyacid synthase, the target for several commercial herbicides (2017), FEBS J., 284, 2037-2051 .
[Qu 2017] Qu, R.Y.; Yang, J.F.; Devendar, P.; Kang, W.M.; Liu, Y.C.; Chen, Q.; Niu, C.W.; Xi, Z.; Yang, G.F. Discovery of New 2-[(4,6-Dimethoxy-1,3,5-triazin-2-yl)oxy]-6-(substituted phenoxy)benzoic acids as flexible inhibitors of Arabidopsis thaliana acetohydroxyacid synthase and its P197L Mutant (2017), J. Agric. Food Chem., 65, 11170-11178 .
[Li 2018] Li, K.J.; Qu, R.Y.; Liu, Y.C.; Yang, J.F.; Devendar, P.; Chen, Q.; Niu, C.W.; Xi, Z.; Yang, G.F. Design, synthesis, and herbicidal activity of pyrimidine-biphenyl hybrids as novel acetohydroxyacid synthase inhibitors (2018), J. Agric. Food Chem., 66, 3773-3782 .
[Vercellino 2018] Vercellino, R.B.; Pandolfo, C.E.; Breccia, G.; Cantamutto, M.; Presotto, A. AHAS Trp574Leu substitution in Raphanus sativus L. screening, enzyme activity and fitness cost (2018), Pest Manag. Sci., 74, 1600-1607 .
[Yang 2018] Yang, Q.; Deng, W.; Wang, S.; Liu, H.; Li, X.; Zheng, M. Effects of resistance mutations of Pro197, Asp376 and Trp574 on the characteristics of acetohydroxyacid synthase (AHAS) isozymes (2018), Pest Manag. Sci., 74, 1870-1879 .
[Garcia 2017b] Garcia, M.D.; Nouwens, A.; Lonhienne, T.G.; Guddat, L.W. Comprehensive understanding of acetohydroxyacid synthase inhibition by different herbicide families (2017), Proc. Natl. Acad. Sci. USA, 114, E1091-E1100 .
[Lonhienne 2018] Lonhienne, T.; Garcia, M.D.; Pierens, G.; Mobli, M.; Nouwens, A.; Guddat, L.W. Structural insights into the mechanism of inhibition of AHAS by herbicides (2018), Proc. Natl. Acad. Sci. USA, 115, E1945-E1954 .
[Buffon 2020] Buffon, G.; Lamb, T.I.; Lopes, M.C.B.; Sperotto, R.A.; Timmers, L.F.S.M. Push it to the limit Identification of novel amino acid changes on the acetolactate synthase enzyme of rice that putatively confer high level of tolerance to different imidazolinones (2020), Front. Bioeng. Biotechnol., 8, 73.
[Fang 2020] Fang, J.; Wan, C.; Wang, W.; Ma, L.; Wang, X.; Cheng, C.; Zhou, J.; Qiao, Y.; Wang, X. Engineering herbicide-tolerance rice expressing an acetohydroxyacid synthase with a single amino acid deletion (2020), Int. J. Mol. Sci., 21, 1265.